Pathway figure: Identification of a PKA-independent pathway controlling AQP2 trafficking
Paper: A Protein Kinase A–Independent Pathway Controlling Aquaporin 2 Trafficking as a Possible Cause for the Syndrome of Inappropriate Antidiuresis Associated with Polycystic Kidney Disease 1 Haploinsufficiency. Grazia Tamma, et al. J Am Soc Nephrol. 2014 Oct;25(10):2241-2253. PMC4178447, F12
Automatic matches of the figure's words to Homo sapiens gene names (unchecked): PCSK1, CDK11B, ATP2A2, ATP2A3, CDKL5, CDK19, CDK20, CDK18, CDK9, CDK3, CDK4, CDK5, CDK2, CDK6, CDKL2, CDK1, CDK17, CDKL1, PKD2, ATP2A1, CDK16, CDKL4, CDK12, CDK14, CDK11A, CDK8, CDK13, CDK10, CDKL3, CDK7, CDK15

Caption: Identification of a PKA-independent pathway controlling AQP2 trafficking. Schematic model (detailed description in Discussion). ER, endoplasmic reticulum.
